H4C4 (histone cluster 1, H4d)
Signalling relations curated in SPIKE. Organism: Homo sapiens.

Member of: H4 (family)
Interacts with: TAF1 (IP) [PMID 16713569]